# METTL23 (methyltransferase 23, arginine)

Organism: Homo sapiens
Source: CollecTRI2
Regulator class: candidate transcription cofactor
Content: signed links from curated resources and from text mining of abstracts (ExTRI2); counts in brackets are statements of an increase or a decrease

Activated targets (1):
- TFF1 (trefoil factor 1): ExTRI2; PMID 36099048
